Organism: Homo sapiens
Source: DisGeNet, disease

Members (5):
- ABAT, ATXN7, CHRNB2, PMP22, TTPA

Category: Palmo-Mental Reflex